CXCL5
Type: protein
Organism: Homo sapiens
Identifier: P42830
Protein name: C-X-C motif chemokine 5

Targets:
CXCL5 up-regulates Metastasis (phenotype) (indirect). PMID 34237033
CXCL5 up-regulates Neutrophil_activation (phenotype) (indirect). PMID 34237033
CXCL5 up-regulates the activity of CXCR2 by binding. PMID 38339310